UBE2O (ubiquitin conjugating enzyme E2 O)
Homo sapiens, UbiBrowser, known E3 ligase substrates

E3 family: Other

Substrates (2):
- HEXIM1 (HEXIM P-TEFb complex subunit 1): Tat hijacks UBE2O to ubiquitinate the P-TEFb kinase inhibitor HEXIM1 of the 7SK snRNP, a fraction of which also resides in the cytoplasm bound to P-TEFb; PMID 29845934
- MXI1 (MAX interactor 1, dimerization protein): Here, we uncover that UBE2O interacts and targets Mxi1 for ubiquitination and degradation at the K46 residue; PMID 32901121
